Target: myosin light chain kinase family member 4
Class: enzyme
Family: Myosin Light Chain Kinase (MLCK) family
Genes: human MYLK4; mouse Mylk4

Ligands:
1. compound 17 [PMID: 36111834] (inhibitor, inhibition; pIC50 6.6; human; PMID 36111834)